Organism: Escherichia coli (strain K12 / DH10B)

Sub-pathway: D-ribose 5-phosphate from D-ribulose 5-phosphate (non-oxidative stage)
Step 1 of 1: Ribose-5-phosphate isomerase A, gene rpiA (ECDH10B_3089), UniProt B1XEJ9, EC 5.3.1.6
  aldehydo-D-ribose 5-phosphate = D-ribulose 5-phosphate [RHEA:14657]
  Evidence for the pathway: by sequence model

Sub-pathway: D-ribulose 5-phosphate from D-glucose 6-phosphate (oxidative stage)
Step 2 of 3: 6-phosphogluconolactonase, gene pgl (ECDH10B_0835), UniProt B1X797, EC 3.1.1.31
  6-phospho-D-glucono-1,5-lactone + H2O = 6-phospho-D-gluconate + H(+) [RHEA:12556]
  Function: Catalyzes the hydrolysis of 6-phosphogluconolactone to 6-phosphogluconate.
  Evidence for the pathway: by sequence model

Pathway: pentose phosphate pathway (carbohydrate degradation) in Escherichia coli (strain K12 / DH10B).
